Creatinine
Canis lupus familiaris, Comparative Toxicogenomics Database, MeSH D003404

Effects on cell and tissue processes:
- [cyclocreatine results in decreased creatinine metabolic process] which results in decreased abundance of Creatinine, in Serum (PMID 34411581)
- [cyclocreatine results in decreased creatinine metabolic process] which results in decreased abundance of Creatinine, in Urine (PMID 34411581)
